Pathway figure: Accelerating Medicines Partnership – Organizational Structure and Preliminary Data from the Phase 1 Studies of Lupus Nephritis
Paper: The Accelerating Medicines Partnership – Organizational Structure and Preliminary Data from the Phase 1 Studies of Lupus Nephritis. Paul Hoover, et al. Arthritis Care Res (Hoboken). ;72(2):233-242. PMC6992476, F2

Caption: Samples and clinical data are collected at point of care (red box). Patient data is loaded into RedCap and samples are processed according to optimized protocols and shipped to the Sample and Tissue Repository for distribution to the technical sites. Proteomic analyses, CYTOF and scRNAseq are each performed at different technical sites (blue box) and data analyses and integration (green box) are performed by the scientific groups. Examples of analyses and integration methods are shown in the bottom panel. Profiled cells are grouped into clusters sharing similar gene expression patterns (Step 1) (). The dimensionality of the expression data of these genes is reduced using PCA (principal component analysis) and the resulting low-dimensional data analyzed using graph-based clustering (Step 2a). Further subclustering reveals cell subtypes (Step 2b). Cluster labeling is performed by taking into account the distribution of known lineage markers across clusters; the identity of genes specifically upregulated in each cluster; and by comparing the gene expression data of each cluster to those of published datasets of reference samples (Step 2c). Individual gene expression (violin plot) in each cell subtype can be generated (Step 3). Pathway enrichment analysis using curated databases and gene ontology analysis provides information about which genes are active in each pathway (Step 4). Developmental trajectories are constructed by linking cell types to progenitor populations (Step 5) and regulatory relationships can be inferred between genes using cellular interdependency networks (Step 6). Cluster analysis of CyTOF data-displayed as a tSNE plot (Box). Phase 2 will integrate multimodal data to address the goals shown in and to generate hypotheses.
